MNXR121198: lysine/arginine leucyltransferase

Reaction: L-arginyl group + an L-leucyl-[tRNALeu] = N-terminal L-leucyl-L-arginine residue + a tRNALeu
Not balanced or not checked.
Compounds:
- L-arginyl group (MNXM105987; chebi:32684), C6H13N4O*, charge 0, SMILES [*]C(=O)[C@@H](N)CCCNC(=N)N
- an L-leucyl-[tRNALeu] (MNXM8390; metacycM:Charged-LEU-tRNAs), C34H46N12O22P3*, charge -2, SMILES [*]OP(=O)([O-])OC[C@H]1O[C@@H](N2C=CC(N)=NC2=O)[C@H](O)[C@@H]1OP(=O)([O-])OC[C@H]1O[C@@H](N2C=CC(N)=NC2=O)[C@H](O)[C@@H]1OP(=O)([O-])OC[C@H]1O[C@@H](N2C=NC3=C(N)N=CN=C32)[C@H](OC(=O)[C@@H]([NH3+])CC(C)C)[C@@H]1O
- N-terminal L-leucyl-L-arginine residue (MNXM730732; chebi:133044), C12H26N5O2*, charge 2, SMILES [*]C(=O)[C@H](CCCNC(N)=[NH2+])NC(=O)[C@@H]([NH3+])CC(C)C
- a tRNALeu (MNXM90880; metacycM:LEU-tRNAs), C28H34N11O21P3*, charge -3, SMILES [*]OP(=O)([O-])OC[C@H]1O[C@@H](N2C=CC(N)=NC2=O)[C@H](O)[C@@H]1OP(=O)([O-])OC[C@H]1O[C@@H](N2C=CC(N)=NC2=O)[C@H](O)[C@@H]1OP(=O)([O-])OC[C@H]1O[C@@H](N2C=NC3=C(N)N=CN=C32)[C@H](O)[C@@H]1O
EC numbers: 2.3.2.6 (lysine/arginine leucyltransferase)

The same reaction in each source database:
- MetaCyc RXN-17846: an L-leucyl-[tRNALeu] + an N-terminal arginyl-[protein] => a [protein] N-terminal L-leucyl-L-arginine + a tRNALeu + H+
- ModelSEED rxn40583: Charged-LEU-tRNAs + Protein-N-terminal-L-Arginine = H+ + LEU-tRNAs + L-leucyl-L-arginyl-Protein
